Reaction: D-glucose (MNXM1364061) + H(+) (MNXM1) + 2-cis-(+)-abscisate (MNXM725931) = beta-D-glucopyranosyl cis-(+)-abscisate (MNXM2878) + H2O (WATER)
Mass and charge balanced.
Compounds:
- D-glucose (MNXM1364061; chebi:4167), C6H12O6, charge 0, SMILES OC[C@H]1OC(O)[C@H](O)[C@@H](O)[C@@H]1O
- H(+) (MNXM1; mnx:PROTON), H, charge 1, SMILES [H+]
- 2-cis-(+)-abscisate (MNXM725931; chebi:37569), C15H19O4, charge -1, SMILES CC1=CC(=O)CC(C)(C)[C@@]1(O)/C=C/C(C)=C\C(=O)[O-]
- beta-D-glucopyranosyl cis-(+)-abscisate (MNXM2878; chebi:22151), C21H30O9, charge 0, SMILES CC1=CC(=O)CC(C)(C)[C@@]1(O)/C=C/C(C)=C\C(=O)O[C@@H]1O[C@H](CO)[C@@H](O)[C@H](O)[C@H]1O
- H2O (WATER; mnx:WATER), H2O, charge 0, SMILES [H]O[H]

The same reaction in each source database:
- KEGG: Abscisic acid glucose ester + H2O <=> D-Glucose + Abscisate
- MetaCyc: beta-D-glucopyranosyl abscisate + H2O => 2-cis-abscisate + D-glucopyranose + H+
- ModelSEED: H2O + Abscisic acid glucose ester = D-Glucose + H+ + (-)-ABA

Names: beta-D-glucopyranosyl abscisate glucohydrolase; R09723; beta-D-glucopyranosyl abscisate beta-glucosidase
EC numbers: 3.2.1.175 (beta-D-glucopyranosyl abscisate beta-glucosidase)
Source identifiers: KEGG R09723, MetaCyc RXN-11469, ModelSEED rxn16569
MetaNetX MNXR113135
